4'-cyanobiphenyl-4-sulfonic acid (6-aminopyridin-2-yl)amide
Ovis aries, Comparative Toxicogenomics Database, MeSH C525872

4'-cyanobiphenyl-4-sulfonic acid (6-aminopyridin-2-yl)amide results in decreased expression of mRNA:
- CST3, CST6, CTSV, CXCL10, EPAS1, GRP, HSD11B1, IGFBP1, LGALS15, SLC1A5, SLC2A12, SPP1 (PMID 23264615)

4'-cyanobiphenyl-4-sulfonic acid (6-aminopyridin-2-yl)amide results in decreased activity of protein:
- HSD11B1 (PMID 23264615)

Interactions in context:
- 4'-cyanobiphenyl-4-sulfonic acid (6-aminopyridin-2-yl)amide inhibits the reaction [Hydrocortisone results in increased expression of CTSV mRNA] (PMID 23264615)
- 4'-cyanobiphenyl-4-sulfonic acid (6-aminopyridin-2-yl)amide inhibits the reaction [Hydrocortisone results in increased expression of LGALS15 mRNA] (PMID 23264615)
- 4'-cyanobiphenyl-4-sulfonic acid (6-aminopyridin-2-yl)amide inhibits the reaction [Hydrocortisone promotes the reaction [PTGS2 protein results in increased chemical synthesis of Prostaglandins]] (PMID 23264615)
- 4'-cyanobiphenyl-4-sulfonic acid (6-aminopyridin-2-yl)amide inhibits the reaction [Hydrocortisone results in increased expression of SPP1 mRNA] (PMID 23264615)
